Compound: Laserpitin
KEGG compound C09697

## Properties
- Formula: C25H38O7
- Exact mass: 450.2618
- Mol weight: 450.56

## Classification
- Phytochemical compounds > Terpenoids > Sesquiterpenoids (C15) > Others

## Cross-references
- CAS: 7067-12-1
- PubChem: 11887
- ChEBI: 6381
- KNApSAcK: C00003160
- J-GLOBAL: J8.889G
